Interleukin-17 receptors
Organism: Homo sapiens
Source: HPMR, mainclass

Members (3):
IL17RA, IL17RB, IL17RC